Functional roles, each with the reactions it catalyses.

4-alpha-glucanotransferase (amylomaltase) (EC 2.4.1.25)
  rxn08126: Maltose + Amylotriose <=> D-Glucose + Maltotetraose
  rxn08127: Maltose + Maltotetraose <=> D-Glucose + Maltopentaose
  rxn08128: Maltose + Maltopentaose <=> D-Glucose + Maltohexaose
  rxn08129: Maltose + Maltohexaose <=> D-Glucose + Maltoheptaose
Maltodextrin phosphorylase (EC 2.4.1.1)
  rxn05740: Phosphate + Glycogen <=> Glucose-1-phosphate + glycogen(n-1)
  rxn08941: Phosphate + Maltopentaose <=> Glucose-1-phosphate + Maltotetraose
  rxn08942: Phosphate + Maltohexaose <=> Glucose-1-phosphate + Maltopentaose
  rxn08943: Phosphate + Maltoheptaose <=> Glucose-1-phosphate + Maltohexaose
Glucose-1-phosphate adenylyltransferase (EC 2.7.7.27)
  rxn00695: ATP + H+ + Glucose-1-phosphate <=> PPi + ADPglucose
Glycogen biosynthesis protein GlgD, glucose-1-phosphate adenylyltransferase family
  rxn00695: ATP + H+ + Glucose-1-phosphate <=> PPi + ADPglucose
Glycogen synthase, ADP-glucose transglucosylase (EC 2.4.1.21)
  rxn08615: ADPglucose + glycogen(n-1) <=> ADP + Glycogen
Glycogen phosphorylase (EC 2.4.1.1)
  rxn05740: Phosphate + Glycogen <=> Glucose-1-phosphate + glycogen(n-1)

These steps belong to the SEED subsystem Glycogen metabolism.
Class: Carbohydrates > Polysaccharides